Amyloid precursor protein (APP) processing.APP preferred processing is the non-amyloidogenic pathway which digests with Alpha-secretase followed Gamma-secretase and takes place at the plasma membrane (PM)
Targeting amyloid precursor protein shuttling and processing - long before amyloid beta formation. Sage Arbor. Neural Regen Res. 2017 Feb;12(2):207-209. PMC5361499, F1

Amyloid precursor protein (APP) processing.APP preferred processing is the non-amyloidogenic pathway which digests with α-secretase followed γ-secretase and takes place at the plasma membrane (PM). APP can be endocytosed back to endosomes or sent directly there from the trans-golgi network (TGN), either of which begins the amyloidogenic pathway via β-secretase and then γ-secretase cleavage leading to Aβ production. Once in extracellular space Aβ can form the plaques and deleterious Aβ pores or be cleared via ApoE binding to shuttle across the blood-brain barrier, proteolytically digested, or removed by the innate immune response. Macromolecules and molecular pathways which increase and decrease Aβ are shown in red and green respectively. AICD: Activiation-induced cell death; Apoε: apolipoprotein ε; ER: endoplasmic reticulum; LRP1: lipoprotein receptor-related protein 1; SorL1: sortilin-related receptor 1.

Possible Homo sapiens genes, matched automatically to the figure's text: CLU, LRP1, TREM2, BIN1, SORL1, PICALM
